swainsonine synthetase, hybrid polyketide synthase / nonribosomal peptide synthetase
KEGG ortholog K01043
Symbol: SWNK

## Functional classification
- KEGG Orthology (KO) > Brite Hierarchies > Protein families: metabolism > Polyketide biosynthesis proteins
- Polyketide biosynthesis proteins > Polyketide synthase (PKS) > PKS-NRPS hybrid > Fungal type (iterative)

## Cross-references
- COG: COG3321 COG1020 COG3320 COG1028

## References
- Cook D et al. Swainsonine Biosynthesis Genes in Diverse Symbiotic and Pathogenic Fungi. G3 (Bethesda) 7:1791-1797 (2017) doi:10.1534/g3.117.041384
